Organism: Homo sapiens
Location: Cell membrane; Single-pass type I membrane protein
General function: Posttranslational modification, protein turnover, chaperones
Specific function: Cell adhesion, ankyrin-binding protein which may be involved in neurite extension, axonal guidance, synaptogenesis, myelination and neuron-glial cell interactions
Domains: I-set (PF07679), fn3 (PF00041)

Associated metabolites:
Sodium

References:
PMID 14702039, PMID 15489334, PMID 16710414, PMID 18669648, PMID 12168954, PMID 17974005, PMID 9872452, PMID 15491607

Protein: Neurofascin (gene NFASC, UniProt O94856, HMDBP09061, locus 1q32.1)